ethanolamine utilization

Organisms with evidence: Escherichia coli str. K-12 substr. MG1655, Pseudomonas putida F1, Clostridium acetobutylicum ATCC 824, Salmonella enterica subsp. enterica serovar Typhimurium str. LT2, Chlamydomonas reinhardtii, Pseudomonas sp. CF600, Bilophila wadsworthia, Fructilactobacillus sanfranciscensis, Clostridium acetobutylicum, Mycoplasmoides pneumoniae M129, Paracoccus denitrificans, Roseovarius nubinhibens ISM, Thermotoga maritima, Clostridium kluyveri, Methanosarcina thermophila, Acetoanaerobium sticklandii, Corynebacterium glutamicum ATCC 13032, Saccharomyces cerevisiae, Zea mays, Homo sapiens, Cupriavidus pinatubonensis JMP134, Streptococcus mutans, Solanum tuberosum, Lathyrus oleraceus, Nicotiana tabacum
Source: MetaCyc

Identifier: PWY0-1477
Pathway class: Amide, Amidine, Amine, and Polyamine Degradation
Expected taxonomic range: Bacteria
Key reactions: ethanolamine ammonia-lyase

Reactions in order:
1. ethanolamine => ammonium + acetaldehyde (EC 4.3.1.7; ETHAMLY-RXN)
   enzyme: ethanolamine ammonia-lyase [Escherichia coli], encoded by eutB (b2441) + eutC (b2440); cofactors: adenosylcobalamin; inhibited by cyanocob(III)alamin (noncompetitive), hydroxocobalamin (noncompetitive), p-hydroxymercuribenzoate, methylcob(III)alamin (noncompetitive), (R)-1-aminopropan-2-ol (competitive), DL-2-aminopropan-1-ol (competitive), adeninylpentylcobalamin, DL-1,3-diaminopropan-2-ol (competitive); located in cytosol
2. acetaldehyde + coenzyme A + NAD+ <=> acetyl-CoA + NADH + H+ (EC 1.2.1.10; ACETALD-DEHYDROG-RXN)
   enzyme: acylating aldehyde dehydrogenase [Pseudomonas putida], encoded by todI (Q51949)
   enzyme: acetaldehyde dehydrogenase [Clostridium acetobutylicum], encoded by adhE (CA_P0162)
   enzyme: acetaldehyde dehydrogenase [Escherichia coli], encoded by adhE (b1241); cofactors: Fe2+; activated by a thiol, 3-pyridinecarboxaldehyde adenine dinucleotide, NAD+; inhibited by AMP (competitive), guaiacol, ADP-D-ribose, benzaldehyde (competitive), AMP; located in cytosol
   enzyme: acetaldehyde dehydrogenase (acetylating) [Salmonella enterica], encoded by eutE (STM2463)
   enzyme: acetaldehyde dehydrogenase (acetylating) [Escherichia coli], encoded by mhpF (b0351); inhibited by acetaldehyde (competitive); located in cytosol
   enzyme: acetaldehyde dehydrogenase [Chlamydomonas reinhardtii], encoded by ADH1 (A8JI07); located in chloroplast
   enzyme: acetaldehyde dehydrogenase [Escherichia coli], encoded by eutE (b2455); located in cytosol
   enzyme: acetaldehyde dehydrogenase, gene not recorded
   enzyme: aldehyde dehydrogenase, gene not recorded
   enzyme: acetaldehyde dehydrogenase (acylating) [Pseudomonas sp. CF600], encoded by dmpF (Q52060)
   enzyme: acetaldehyde dehydrogenase (acetylating) [Bilophila wadsworthia], encoded by adhE (HMPREF0179_00640)
   enzyme: acetaldehyde dehydrogenase [Pseudomonas putida], encoded by cmtH
3. phosphate + acetyl-CoA <=> acetyl phosphate + coenzyme A (EC 2.3.1.8; PHOSACETYLTRANS-RXN)
   enzyme: phosphotransacetylase [Lactobacillus sanfranciscensis], encoded by pta (Q9F1X6)
   enzyme: phosphotransacetylase [Clostridium acetobutylicum], encoded by pta (CA_C1742); activated by K+, ammonium; inhibited by Na+
   enzyme: phosphate acetyltransferase [Escherichia coli], encoded by pta (b2297); activated by phosphoenolpyruvate, pyruvate; inhibited by NADH (noncompetitive), pyruvate, NADPH (noncompetitive), phosphoenolpyruvate, ATP (noncompetitive), ADP (noncompetitive); located in cytosol
   enzyme: phosphotransacetylase, gene not recorded; cofactors: K+; inhibited by phosphate, Na+, sulfate, arsenate
   enzyme: phosphate acetyltransferase [Mycoplasma pneumoniae], encoded by pta (MPN_428); located in cytosol
   enzyme: phosphotransacetylase, gene not recorded
   enzyme: phosphate acetyltransferase [Paracoccus denitrificans], encoded by pta (P39197)
   enzyme: phosphate acetyltransferase, gene not recorded
   enzyme: phosphate acetyltransferase [Roseovarius nubinhibens], encoded by pta (A3SR26)
   enzyme: phosphate acetyltransferase [Escherichia coli], encoded by eutD (b2458); activated by pyruvate; located in cytosol
   enzyme: phosphate acetyltransferase [Chlamydomonas reinhardtii], encoded by PAT2 (A8IZZ9); located in chloroplast
   enzyme: phosphate acetyltransferase [Thermotoga maritima], encoded by pta (TM_1130); activated by Mg2+, ammonium chloride; inhibited by ammonium sulfate; located in cytosol
   enzyme: phosphate acetyltransferase [Salmonella enterica], encoded by pduL (STM2047)
   enzyme: phosphate acetyltransferase [Clostridium kluyveri], encoded by pta (A5N801)
   enzyme: phosphate acetyltransferase [Methanosarcina thermophila], encoded by pta; located in plasma membrane
4. ADP + acetyl phosphate <=> ATP + acetate (EC 2.7.2.15, 2.7.2.1; ACETATEKIN-RXN)
   enzyme: acetate kinase [Salmonella enterica], encoded by eutP (STM2469), eutQ (STM2468)
   enzyme: acetate kinase, gene not recorded
   enzyme: acetate kinase [[Clostridium] sticklandii], encoded by ackA (E3PRH0)
   enzyme: acetate kinase [Escherichia coli], encoded by purT (b1849); located in cytosol
   enzyme: acetate kinase [Thermotoga maritima], encoded by ackA (TM_0274); cofactors: Mn2+; located in cytosol
   enzyme: acetate kinase [Clostridium acetobutylicum], encoded by ackA (CA_C1743); cofactors: Mn2+; inhibited by p-hydroxymercuribenzoate, Hg2+
   enzyme: acetate kinase, gene not recorded (protein Ack); cofactors: Mg2+; inhibited by phenylglyoxal, diethylpyrocarbonate
   enzyme: acetate kinase, gene not recorded; activated by Mg2+ (allosteric)
   enzyme: acetate kinase [Escherichia coli], encoded by ackA (b2296); cofactors: Mg2+; inhibited by p-chloromercuribenzoate; located in cytosol
   enzyme: acetate kinase [Chlamydomonas reinhardtii], encoded by ACK1 (A8J000); located in chloroplast
   enzyme: acetate kinase [Clostridium kluyveri], encoded by ackA (CKL_1391)
   enzyme: acetate kinase [Mycoplasma pneumoniae], encoded by ackA (MPN_533); located in cytosol
   enzyme: acetate kinase [Methanosarcina thermophila], encoded by ack
5. acetaldehyde + NADH + H+ <=> ethanol + NAD+ (EC 1.1.1.1; ALCOHOL-DEHYDROG-RXN)
   enzyme: alcohol dehydrogenase, gene not recorded
   enzyme: alcohol dehydrogenase [Clostridium acetobutylicum], encoded by adhE (CA_P0162)
   enzyme: ethanol dehydrogenase [Corynebacterium glutamicum], encoded by fadH (Q8NTI8); activated by Zn2+; inhibited by EDTA
   enzyme: alcohol dehydrogenase [Saccharomyces cerevisiae], encoded by ADH5 (YBR145W)
   enzyme: alcohol dehydrogenase [Zea mays], encoded by ADH1 (P00333)
   enzyme: alcohol dehydrogenase [Chlamydomonas reinhardtii], encoded by ADH1 (A8JI07); located in chloroplast
   enzyme: ethanol dehydrogenase [Saccharomyces cerevisiae], encoded by ADH1 (YOL086C), ADH3 (YMR083W), ADH2 (YMR303C)
   enzyme: ethanol:NAD+ oxidoreductase [Homo sapiens], encoded by ADH1B (P00325); inhibited by N-isopropylformamide, a sulfoxide, 4-methylpyrazole
   enzyme: ethanol dehydrogenase, gene not recorded
   enzyme: ethanol dehydrogenase [Ralstonia eutropha], encoded by furX (Q46UZ9)
   enzyme: NAD-dependent alcohol dehydrogenase [Streptococcus mutans], encoded by adhE (P72480)
   enzyme: ethanol dehydrogenase [Escherichia coli], encoded by adhE (b1241); cofactors: Fe2+; activated by 3-pyridinecarboxaldehyde adenine dinucleotide, NAD+, a thiol; inhibited by AMP, ADP-D-ribose, AMP (competitive), guaiacol, benzaldehyde (competitive); located in cytosol
   enzyme: alcohol dehydrogenase [Solanum tuberosum], encoded by ADH1 (P14673)
   enzyme: ethanol dehydrogenase [Escherichia coli], encoded by adhP (b1478); inhibited by 4-methylpyrazole (noncompetitive), pyrazole (noncompetitive); located in cytosol
   enzyme: alcohol dehydrogenase, gene not recorded; inhibited by pyrazole
   enzyme: alcohol dehydrogenase [Pisum sativum], encoded by adh (P12886)
   enzyme: alcohol dehydrogenase [Nicotiana tabacum], encoded by ADH2 (Q6IVK8)
   enzyme: alcohol dehydrogenase [Salmonella enterica], encoded by eutG
   follows step 1

Genes (28): eutB, eutC, todI, adhE, eutE, mhpF, ADH1, dmpF, cmtH, pta, eutD, PAT2, pduL, eutP, ackA, purT, ACK1, eutQ, ack, fadH, ADH5, ADH1B, ADH3, furX, adhP, adh, ADH2, eutG
